Organism: Rattus norvegicus

Ligands in cell-cell communication lists:
1. Agrp: listed by ConnectomeDB2025; inferred from the human pair; PMID 11461706
2. Angptl4 (Angiopoietin-related protein 4): listed by ConnectomeDB2025; inferred from the human pair; PMID 29017031
3. Artn (Artemin): listed by ConnectomeDB2025; inferred from the human pair; PMID 21200028
4. Col5a1 (Collagen alpha-1(V) chain): listed by ConnectomeDB2025; PMID 11751872
5. Col5a3: listed by ConnectomeDB2025; PMID 11751872
6. Fgf2 (Fibroblast growth factor 2): listed by ConnectomeDB2025; inferred from the human pair; PMID 8344959
7. Gdnf (Glial cell line-derived neurotrophic factor): listed by ConnectomeDB2025; inferred from the human pair; PMID 21200028
8. Mdk (Midkine): listed by ConnectomeDB2025; inferred from the human pair; PMID 9089390
9. Nrtn: listed by ConnectomeDB2025; inferred from the human pair; PMID 21200028
10. Ptn (Pleiotrophin): listed by ConnectomeDB2025; PMID 8175719

Receptor: Sdc3
Protein name: Syndecan-3